O6-methylguanine-DNA methyltransferase transcriptional regulator Ada (ada, PA2118)

Organism: Pseudomonas aeruginosa PAO1
Location: Cytoplasmic
General function: DNA metabolic process, regulation of transcription, DNA-templated, DNA repair
Specific function: methyltransferase activity, DNA binding, catalytic activity, sequence-specific DNA binding transcription factor activity, methylated-DNA-[protein]-cysteine S-methyltransferase activity

Gene Ontology
Function: methyltransferase activity; DNA binding; catalytic activity; sequence-specific DNA binding transcription factor activity; methylated-DNA-[protein]-cysteine S-methyltransferase activity
Process: DNA metabolic process; regulation of transcription, DNA-templated; DNA repair